Reaction: NADH (MNXM10) + 6-oxocineole (MNXM1995) + H(+) (MNXM1) = 6-endo-Hydroxycineole (MNXM733590) + NAD(+) (MNXM8)
Mass and charge balanced.
Compounds:
- NADH (MNXM10; chebi:57945), C21H27N7O14P2, charge -2, SMILES NC(=O)C1=CN([C@@H]2O[C@H](COP(=O)([O-])OP(=O)([O-])OC[C@H]3O[C@@H](N4C=NC5=C4N=CN=C5N)[C@H](O)[C@@H]3O)[C@@H](O)[C@H]2O)C=CC1
- 6-oxocineole (MNXM1995; chebi:16123), C10H16O2, charge 0, SMILES CC1(C)O[C@]2(C)CC[C@H]1CC2=O
- H(+) (MNXM1; mnx:PROTON), H, charge 1, SMILES [H+]
- 6-endo-Hydroxycineole (MNXM733590; seedM:cpd01984), C10H18O2, charge 0, SMILES CC12CCC(C(O)C1)C(C)(C)O2
- NAD(+) (MNXM8; chebi:57540), C21H26N7O14P2, charge -1, SMILES NC(=O)C1=CC=C[N+]([C@@H]2O[C@H](COP(=O)([O-])OP(=O)([O-])OC[C@H]3O[C@@H](N4C=NC5=C4N=CN=C5N)[C@H](O)[C@@H]3O)[C@@H](O)[C@H]2O)=C1

The same reaction in each source database:
- ModelSEED: NAD + 6-endo-Hydroxycineole = NADH + H+ + 6-Oxocineole

Names: 6-endo-hydroxycineole:NAD+ 6-oxidoreductase; 6-endo-hydroxycineole dehydrogenase; R02994
EC numbers: 1.1.1.241 (6-endo-hydroxycineole dehydrogenase)
Source identifiers: ModelSEED rxn02147
MetaNetX MNXR147950
